L-serine biosynthesis in Halobacterium salinarum (strain ATCC 29341 / DSM 671 / R1)

Class: Amino-acid biosynthesis

Sub-pathway: L-serine from 3-phospho-D-glycerate
Step 3 of 3: Phosphoserine phosphatase, gene serB (OE_4405R), UniProt B0R7U7, EC 3.1.3.3
  O-phospho-L-serine + H2O = L-serine + phosphate [RHEA:21208]
  O-phospho-D-serine + H2O = D-serine + phosphate [RHEA:24873]
  Cofactors: Mg(2+)
